camphor 5-monooxygenase
KEGG ortholog K21569
Symbol: camC, CYP101A1
EC: 1.14.15.1

[Reactions catalysed]
Reduced putidaredoxin + (+)-Camphor + Oxygen <=> (+)-exo-5-Hydroxycamphor + Oxidized putidaredoxin + H2O (R03818)
(-)-Camphor + Reduced putidaredoxin + Oxygen <=> (-)-3-exo-Hydroxycamphor + Oxidized putidaredoxin + H2O (R13092)

[Pathways]
Pinene, camphor and geraniol degradation (map00907)
Microbial metabolism in diverse environments (map01120)

[Functional classification]
KEGG Orthology (KO) > Brite Hierarchies > Protein families: metabolism > Cytochrome P450
Enzymes > 1. Oxidoreductases > 1.14  Acting on paired donors, with incorporation or reduction of molecular oxygen > 1.14.15  With reduced iron-sulfur protein as one donor, and incorporation of one atom of oxygen into the other donor > 1.14.15.1  camphor 5-monooxygenase
Cytochrome P450 > Cytochrome P450, bacteria type > CYP101 family

[Cross-references]
COG: COG2124
GO: 0018683

[References]
Unger BP et al. Nucleotide sequence of the Pseudomonas putida cytochrome P-450cam gene and its expression in Escherichia coli. J Biol Chem 261:1158-63 (1986) PMID:3003058
